Reaction: NADH (MNXM10) + H(+) (MNXM1) + 1,2-Anthracenediol (MNXM4215) = Anthracene cis-1,2-dihydrodiol (MNXM7185) + NAD(+) (MNXM8)
Mass and charge balanced.
Compounds:
- NADH (MNXM10; chebi:57945), C21H27N7O14P2, charge -2, SMILES NC(=O)C1=CN([C@@H]2O[C@H](COP(=O)([O-])OP(=O)([O-])OC[C@H]3O[C@@H](N4C=NC5=C4N=CN=C5N)[C@H](O)[C@@H]3O)[C@@H](O)[C@H]2O)C=CC1
- H(+) (MNXM1; mnx:PROTON), H, charge 1, SMILES [H+]
- 1,2-Anthracenediol (MNXM4215; chebi:80376), C14H10O2, charge 0, SMILES OC1=C(O)C2=C(C=C1)C=C1C=CC=CC1=C2
- Anthracene cis-1,2-dihydrodiol (MNXM7185; chebi:80375), C14H12O2, charge 0, SMILES O[C@@H]1C2=C(C=C[C@@H]1O)C=C1C=CC=CC1=C2
- NAD(+) (MNXM8; chebi:57540), C21H26N7O14P2, charge -1, SMILES NC(=O)C1=CC=C[N+]([C@@H]2O[C@H](COP(=O)([O-])OP(=O)([O-])OC[C@H]3O[C@@H](N4C=NC5=C4N=CN=C5N)[C@H](O)[C@@H]3O)[C@@H](O)[C@H]2O)=C1

The same reaction in each source database:
- KEGG: Anthracene-cis-1,2-dihydrodiol + NAD+ <=> 1,2-Anthracenediol + NADH + H+
- ModelSEED: NAD + cis-1,2-Anthracenediol = NADH + H+ + 1,2-Anthracenediol

Names: anthracene cis-1,2-dihydrodiol:NAD+ 1,2-oxidoreductase; R07705; cis-1,2-dihydro-1,2-dihydroxynaphthalene dehydrogenase
EC numbers: 1.3.1.29 (cis-1,2-dihydro-1,2-dihydroxynaphthalene dehydrogenase)
Source identifiers: KEGG R07705, ModelSEED rxn07519
MetaNetX MNXR111298
